Reaction: 2 an oxidized b-type cytochrome (MNXM726594) + 7-dehydrodesmosterol (MNXM941) + 2 H2O (WATER) = 2 a reduced b-type cytochrome (MNXM726611) + 5alpha-cholesta-7,24-dien-3beta-ol (MNXM730468) + O2 (MNXM735438)
Not balanced or not checked.
Compounds:
- an oxidized b-type cytochrome (MNXM726594; metacycM:Cytochromes-B-Oxidized), C34H30FeN4O4*, charge -1, SMILES [*][Fe-]123N4C5=CC6=[N+]1C(=CC1=C(C=C)C(C)=C(C=C7C(C)=C(CCC(=O)[O-])C(=[N+]72)C=C4C(CCC(=O)[O-])=C5C)N13)C(C)=C6C=C
- 7-dehydrodesmosterol (MNXM941; chebi:27910), C27H42O, charge 0, SMILES CC(C)=CCC[C@@H](C)[C@H]1CC[C@H]2C3=CC=C4C[C@@H](O)CC[C@]4(C)[C@H]3CC[C@]12C
- H2O (WATER; mnx:WATER), H2O, charge 0, SMILES [H]O[H]
- a reduced b-type cytochrome (MNXM726611; metacycM:Cytochromes-B-Reduced), C34H30FeN4O4*, charge -2, SMILES [*][Fe-2]123N4C5=CC6=[N+]1C(=CC1=C(C=C)C(C)=C(C=C7C(C)=C(CCC(=O)[O-])C(=[N+]72)C=C4C(CCC(=O)[O-])=C5C)N13)C(C)=C6C=C
- 5alpha-cholesta-7,24-dien-3beta-ol (MNXM730468; chebi:16290), C27H44O, charge 0, SMILES CC(C)=CCC[C@@H](C)[C@H]1CC[C@H]2C3=CC[C@H]4C[C@@H](O)CC[C@]4(C)[C@H]3CC[C@]12C
- O2 (MNXM735438; chebi:15379), O2, charge 0, SMILES O=O

The same reaction in each source database:
- MetaCyc: 5alpha-cholesta-7,24-dien-3beta-ol + 2 a ferrocytochrome b5 + dioxygen + 2 H+ => 7-dehydrodesmosterol + 2 a ferricytochrome b5 + 2 H2O

Names: Delta(7)-sterol 5(6)-desaturase
EC numbers: 1.14.19.20 (Delta(7)-sterol 5(6)-desaturase)
Source identifiers: MetaCyc RXN-11887
MetaNetX MNXR117212
